Regulon: AcnR regulon
Organism: Corynebacterium diphtheriae NCTC 13129
Source: RegPrecise 3
Regulator type: Transcription factor
Regulation mode: repressor
Size: 2 genes in 1 operons
Method: comparative genomics reconstruction; positions are relative to the first gene's start codon
Biological process: Tricarboxylic acid cycle
Effector: Citrate
Regulator family: TetR
Regulator locus tag: DIP1284
Regulog: AcnR - Corynebacteriaceae

Regulated operons:
- acnA-acnR. Site: CATTACAACCGTACTG at -170 (score 5.3). Genes: acnA (DIP1283): Aconitate hydratase (EC 4.2.1.3); acnR (DIP1284): Aconitase gene transcriptional regulator AcnR, TetR family.
